L-proline biosynthesis in Acinetobacter baumannii (strain AB0057)

Class: Amino-acid biosynthesis

Sub-pathway: L-glutamate 5-semialdehyde from L-glutamate
Step 1 of 2: Glutamate 5-kinase, gene proB (AB57_2940), UniProt B7I556, EC 2.7.2.11
  L-glutamate + ATP = L-glutamyl 5-phosphate + ADP [RHEA:14877]
  Location: Cytoplasm
  Function: Catalyzes the transfer of a phosphate group to glutamate to form L-glutamate 5-phosphate.
  Evidence for the pathway: by sequence model
Step 2 of 2: Gamma-glutamyl phosphate reductase, gene proA (AB57_0592), UniProt B7I5F5, EC 1.2.1.41
  L-glutamate 5-semialdehyde + phosphate + NADP(+) = L-glutamyl 5-phosphate + NADPH + H(+) [RHEA:19541]
  Location: Cytoplasm
  Evidence for the pathway: by sequence model
